# Cathenamine + NADPH + H+ <=> Tetrahydroalstonine + NADP+
KEGG reaction R05848

Equation
Cathenamine + NADPH + H+ <=> Tetrahydroalstonine + NADP+

Compounds
NADPH (C00005, C21H30N7O17P3)
NADP+ (C00006, C21H29N7O17P3)
H+ (C00080, H)
Cathenamine (C11680, C21H22N2O3)
Tetrahydroalstonine (C11682, C21H24N2O3)

Substrate-product pairs
NADPH / NADP+ (RC00001)
Cathenamine / Tetrahydroalstonine (RC01478)

Pathways
Indole alkaloid biosynthesis (map00901)
Biosynthesis of secondary metabolites (map01110)

Comment
cathenamine reductase
